Immunosuppressive role of indoleamine 2, 3-dioxygenase in glioblastoma: mechanism of action and immunotherapeutic strategies
The immunosuppressive role of indoleamine 2, 3-dioxygenase in glioblastoma: mechanism of action and immunotherapeutic strategies. Hamed Hosseinalizadeh, et al. Med Oncol. 2022;39(9):130. PMC9206138, F2

The main physiological activity of PIC in the human CNS. PIC is a terminal metabolite of L-tryptophan metabolism via the kynurenine pathway. The exact role of PIC is not known, but it has been reported to be involved in neuroprotective, immunological, and anti-proliferative functions. PIC acts as an iron chelator, causing iron to be unavailable for normal cell development. PIC also limits presynaptic glutamate release from nerve terminals, selectively modulating QUIN excitotoxicity, which depends on glutamate input. PIC has a dose-dependent negative regulatory function on CD4+ T-cell proliferation and the ability to generate profound anergy and suppress CD4+ T-cell polarization. IDO competent DCs generate an immunosuppressive milieu that converts local T-cell activity from immunogenic to tolerogenic. DCs expressing IDO secrete immunosuppressive cytokines that in turn block effector CD8+ T cells while inducing Tregs. IDO indoleamine 2, 3-dioxygenase, PIC picolinic acid, DCs dendritic cells, CNS central nervous system, QUIN quinolinic acid, Tregs regulatory T cells

Automatic matches of the figure's words to Homo sapiens gene names (unchecked): CD4, TH, AN
